Pathway: thiamine diphosphate biosynthesis
Organism: Lachnospira eligens (strain ATCC 27750 / DSM 3376 / VPI C15-48 / C15-B4) (Eubacterium eligens)

Class: Cofactor biosynthesis

Member: Probable tRNA sulfurtransferase, gene thiI (EUBELI_01160), UniProt C4Z0P7, EC 2.8.1.4
  [ThiI sulfur-carrier protein]-S-sulfanyl-L-cysteine + a uridine in tRNA + 2 reduced [2Fe-2S]-[ferredoxin] + ATP + H(+) = [ThiI sulfur-carrier protein]-L-cysteine + a 4-thiouridine in tRNA + 2 oxidized [2Fe-2S]-[ferredoxin] + AMP + diphosphate [RHEA:24176]
  [ThiS sulfur-carrier protein]-C-terminal Gly-Gly-AMP + S-sulfanyl-L-cysteinyl-[cysteine desulfurase] + AH2 = [ThiS sulfur-carrier protein]-C-terminal-Gly-aminoethanethioate + L-cysteinyl-[cysteine desulfurase] + A + AMP + 2 H(+) [RHEA:43340]
  Location: Cytoplasm
  Function: Catalyzes the ATP-dependent transfer of a sulfur to tRNA to produce 4-thiouridine in position 8 of tRNAs, which functions as a near-UV photosensor. Also catalyzes the transfer of sulfur to the sulfur carrier protein ThiS, forming ThiS-thiocarboxylate. This is a step in the synthesis of thiazole, in the thiamine biosynthesis pathway. The sulfur is donated as persulfide by IscS.
  Evidence for the pathway: by sequence model
